MNXR156534: Lipopolysaccharide with a short O-antigenconsisting of 15 repeat unitsgroup O:4 export

Reaction: Extracellular lipopolysaccharide group O:XX with a short O antigen polysaccharide (MNXM1092148) [side 1] = Extracellular lipopolysaccharide group O:XX with a short O antigen polysaccharide (MNXM1092148) [side 2]
Mass and charge balanced. Transport between compartments.
Compounds:
- Extracellular lipopolysaccharide group O:XX with a short O antigen polysaccharide (MNXM1092148; biggM:LPS4_ST)

The same reaction in each source database:
- BiGG EX_LPS4_ST_e (Lipopolysaccharide with a short O-antigenconsisting of 15 repeat unitsgroup O:4 export): Extracellular lipopolysaccharide group O:XX with a short O antigen polysaccharide [model boundary] = Extracellular lipopolysaccharide group O:XX with a short O antigen polysaccharide [extracellular]
- BiGG LPS4TST (Lipopolysaccharide with a short O-antigen consisting of 15 repeat units group O:4 lpt translocase via ATP binding cassette): Extracellular lipopolysaccharide group O:XX with a short O antigen polysaccharide [extracellular] = Extracellular lipopolysaccharide group O:XX with a short O antigen polysaccharide [periplasm]
